A biochemical reaction

[Equation]
ATP + Levoglucosan + H2O <=> ADP + D-Glucose 6-phosphate

[Compounds]
- H2O (C00001, H2O)
- ATP (C00002, C10H16N5O13P3)
- ADP (C00008, C10H15N5O10P2)
- D-Glucose 6-phosphate (C00092, C6H13O9P)
- Levoglucosan (C22350, C6H10O5)

[Substrate-product pairs]
- ATP / ADP (RC00002)

Name of this reaction: ATP:1,6-anhydro-beta-D-glucopyranose 6-phosphotransferase (hydrolyzing)
KEGG reaction R12746

[Enzymes]
- levoglucosan kinase (EC 2.7.1.232)
